Pathway figure: DM-induced ROS signaling in platelets
Paper: Platelet mitochondria dysfunction in diabetes mellitus: mechanisms and therapeutic implications. Srikanth Yadava, et al. Front Pharmacol. 2026 Mar 27;17(NA). PMC13066221, F1

Caption: DM-induced ROS signaling in platelets. Hyperglycemia increases platelet glucose uptake via GLUT1/3, enhancing glycolytic flux and mitochondrial electron transport chain activity, leading to elevated mtROS production. Activation of the polyol pathway depletes NADPH and weakens antioxidant defenses, further amplifying oxidative stress. In parallel, hyperglycemia stimulates NOX2 activation and enhances receptor-mediated signaling, promoting PLC-PKC-dependent ROS generation. Accumulated ROS oxidatively modify key signaling proteins, suppress NO-sGC-cGMP inhibitory pathways, impair SERCA-mediated Ca2+ reuptake, and elevate cytosolic Ca2+. These redox-dependent changes lower the platelet activation threshold, enhance receptor and integrin activation, increase granule secretion, and drive a procoagulant, hyperreactive platelet phenotype under hyperglycemic conditions
